Curated chemical-gene interactions, Comparative Toxicogenomics Database
Organism: Macaca mulatta

Effects on cell and tissue processes:
- the compound promotes the reaction [Heroin results in decreased response to heat], in Tail (PMID 31464475)

Compound: Amitriptyline (MeSH D000639)
